Pathway figure: Current Landscape of mRNA Vaccines Against Viruses and Cancer–A Mini Review
Paper: The Current Landscape of mRNA Vaccines Against Viruses and Cancer–A Mini Review. Reese Jalal Ladak, et al. Front Immunol. 2022;13:885371. PMC9120423, F1
Candidate Homo sapiens genes, from OCR of the figure and alias matching: AAA3, 107966124, CD4, AN
Candidate Mus musculus genes, from OCR of the figure and alias matching: ag, 107966128, Cd4

Caption: Viral and Cancer RNA vaccine mechanism. (1) The viral Ag, TAA or TSA-encoding mRNA enters the APC and then the cytosol following endosomal escape. (2) The mRNA is translated by the host ribosomal machinery into the encoded Ag, which is then either (3A) degraded by the proteasome and enters the endogenous MHC I pathway; (3B) exocytosed from the APC via the secretory pathway; or (3C) enters the autophagic pathway and is internalized by an autophagosome. (4A) Proteasome-mediated degradation yields fragments (blue), including the epitope (yellow). Following secretion, the Ag either (4B) enters an APC via endocytosis and then the exogenous MHC II pathway; or (4C) the native antigen will circulate through the lymphatic system to secondary lymphoid organs. (5A) The epitope binds MHC I at the rough endoplasmic reticulum (RER) and traffics to the cell membrane for surface presentation via the secretory pathway. (5B) The Ag, internalized via endocytosis or processed by autophagy, is digested into fragments, including the epitope (red), via lysosome-mediated degradation. (6) The epitope binds MHC II and displaces class-II associated invariant chain peptide (CLIP), and the complex then traffics to the membrane for surface presentation. (7) The APCs migrate to secondary lymphoid organs, including the lymph node. The APCs present the epitope-loaded MHC I and MHC II complexes to activate naive CD8 and CD4 T cells, respectively, and follicular DCs and subcapsular sinus (SCS) macrophages present the native Ag to activate naive B cells, driving plasma cell differentiation and Ab production. This figure was created with BioRender.com.
